SynGO synapse annotation of ARFGAP1
Organism: Homo sapiens
Type: Gene Ontology causal activity model
Rationale: ARFGAP1 was detected by immunoblot analyses to be present in LP1 (synaptosomal membranes) in subcellular fractions of the brain.. Experimental description: Materials and Methods "Full-length human ArfGAP1, Arf1 was cloned into the mammalian expression vector cDNA3.1/nV5-DEST and Escherichia coli expression vector pDEST15 with a GST tag (Invitrogen) from an entry clone carrying ArfGAP1 full-lengthcDNA(Invitrogen Ultimate ORF Clone IOH57771) or Arf1 (Invitrogen Ultimate ORF Clone IOH13571) byGateway technology.

Annotated activities:
1. activity of ARFGAP1 [cell fractionation, immunodetection assay, qualitative western immunoblotting: PMID 22423108]
   occurs in: synapse (part of brain) [PMID 22423108]

Gene products: ARFGAP1